Organism: Bacillus subtilis 168
Source: DBTBS 4.1

Genes
Genes Synonyms Direction Genome position Function COG ID
lmrA yccB - 290132..290698 COG1309K
lmrB yccA - 288653..290092 COG2814G

Operon evidence: Northern blotting (2.1 kb transcript)
Reference: Yoshida K, et al. (2004), Murata M, et al. (2003), Kumano M, et al. (2003)
Comments: A 0.6/0.7 kb lmrA monocistronic transcript due to a readthrough terminator downstream of lmrA was also found.

Promoters

Binding factor Regulation Location Absolute position Binding seq.(cis-element) Experimental evidence
LmrA Negative -21:+21 290720..290761 TTGAATCAAGATAATAGACCAGTCACTATATTTTTGATTGCA Murata M, et al. (2003): DB NB, promoter mutations
Yoshida K, et al. (2004): GS DP FT AR, promoter mutations
SigA Promoter -48:+8 290733..290788 CAATGAATTTTTCTTGACAATTGATGATTGAATCAAGATAATAGACCAGTCACTAT Kumano M, et al. (2003): PE

Terminator

Terminator sequence Absolute position Position from stop codon Free energy [kcal/mol] Downstream of
GAAAAGCCCCTGACTAGTGTTCAGGGGCTTTTTCATGTTTACT
     >>>>>>>>       <<<<<<<<
288622..288644
9..31
-16.6
lmrB

Regulated operon: lmrAB
